Pathway figure: Transsulfuration pathway and glutathione biosynthetic pathway
Paper: Downregulation of Glutathione Biosynthesis Contributes to Oxidative Stress and Liver Dysfunction in Acute Kidney Injury. Yue Shang, et al. Oxid Med Cell Longev. 2016;2016:9707292. PMC5107229, F1

Caption: Transsulfuration pathway and glutathione biosynthetic pathway. The transsulfuration pathway metabolizes homocysteine to cysteine. In this pathway, cystathionine β-synthase (CBS) catalyzes the initial reaction, in which homocysteine is condensed with serine to form cystathionine. Cystathionine is subsequently metabolized to cysteine by the second enzyme, cystathionine γ-lyase (CSE). Both CBS and CSE are pyridoxal-5′-phosphate- (PLP-) dependent enzymes. The tripeptide glutathione is synthesized from glutamate, cysteine, and glycine. Glutamate-cysteine ligase (GCL) catalyzes the rate-limiting reaction by converting cysteine and glutamate to γ-glutamyl-cysteine. The second enzyme, glutathione synthase (GS), catalyzes the reaction of γ-glutamyl-cysteine and glycine to form glutathione. The equilibrium between reduced (GSH) and oxidized (GSSG) glutathione reflects the redox potential of a given tissue, with lower GSH : GSSG ratios being indicative of oxidative stress. Alternatively, CBS and CSE also mediate the desulfuration reactions which lead to hydrogen sulfide (H2S) synthesis.
